Signed pathway graph from Reactome. Organism: Homo sapiens.

ONECUT1 activates transcription of (+) ONECUT3; UniProt:Q9Y4Z2 NEUROG3
RBPJ activates transcription of (+) HES1
UniProt:P46531 NOTCH1 subunit 1755 2556 1755-2556 activates transcription of (+) HES1
HES1 represses transcription of (-) UniProt:Q9Y4Z2 NEUROG3

Genes (6): HES1, NEUROG3, NOTCH1, ONECUT1, ONECUT3, RBPJ

Pathway: Regulation of gene expression in late stage (branching morphogenesis) pancreatic bud precursor cells